(4S)-4-hydroxyhexanoyl-CoA + ATP = (4S)-4-phosphohexanoyl-CoA + ADP + H(+)
Rhea reaction RHEA:88303

Left side:
- (4S)-4-hydroxyhexanoyl-CoA [(4S)-hydroxyhexanoyl-CoA(4−)]: CHEBI:747814; formula C27H42N7O18P3S, charge -4
- ATP [ATP(4−)]: CHEBI:30616; formula C10H12N5O13P3, charge -4; SMILES Nc1ncnc2c1ncn2[C@@H]1O[C@H](COP(=O)([O-])OP(=O)([O-])OP(=O)([O-])[O-])[C@@H](O)[C@H]1O
Right side:
- (4S)-4-phosphohexanoyl-CoA [(4S)-phosphohexanoyl-CoA(4−)]: CHEBI:747816; formula C27H41N7O21P4S, charge -6
- ADP [ADP(3−)]: CHEBI:456216; formula C10H12N5O10P2, charge -3; SMILES Nc1ncnc2c1ncn2[C@@H]1O[C@H](COP(=O)([O-])OP(=O)([O-])[O-])[C@@H](O)[C@H]1O
- H(+) [hydron]: CHEBI:15378; formula H, charge 1; SMILES [H+]
Status: approved, chemically balanced.

Literature: PMID:39174697
